Relations of Homo sapiens FJX1 in Comparative Toxicogenomics Database, through Pathway Commons
Pathway Commons computed the links between genes from records about chemicals. Many just mean that two genes share a chemical or a treatment in the cited papers.

FJX1 has its expression controlled by INS [PMID 28628672]; NOG [PMID 27188386].
FJX1 is affected by 15-acetyldeoxynivalenol [PMID 23792671]; 17beta-estradiol [PMID 17404688, 20660070, 31614463]; 3-isobutyl-1-methyl-7H-xanthine [PMID 28628672]; 4,4'-sulfonyldiphenol [PMID 28628672]; Archazolid B [PMID 25218289]; N(alpha)-methyl-L-tryptophan [PMID 31054353]; N-methyl-4-phenylpyridinium [PMID 24810058]; Rosiglitazone [PMID 20847119]; S-(1,2-dichlorovinyl)-L-cysteine [PMID 35811015]; acrylamide [PMID 32763439]; aflatoxin B1 [PMID 21641981, 22100608, 27153756]; all-trans-retinoic acid [PMID 21934132, 23830798]; atrazine [PMID 22378314]; benzo[a]pyrene [PMID 27901495]; benzo[a]pyrene diol epoxide I [PMID 20382639]; bis(2-chloroethyl) sulfide [PMID 25102026]; bisphenol A [PMID 28628672, 29275510]; bisphenol F [PMID 28628672]; chloropicrin [PMID 26352163, 28476498]; cisplatin [PMID 27392435]; cobalt dichloride [PMID 19320972, 24386269]; copper(II) sulfate [PMID 19549813]; crocidolite asbestos [PMID 18687144, 29523930]; cyclosporin A [PMID 20106945, 27989131]; dexamethasone [PMID 28628672].
FJX1 is affected by dorsomorphin [PMID 27188386]; entinostat [PMID 26272509, 27188386]; ethyl methanesulfonate [PMID 23649840]; formaldehyde [PMID 20655997]; hydrogen peroxide [PMID 20044591]; indometacin [PMID 28628672]; iron dichloride [PMID 35984750]; leflunomide [PMID 28988120]; lipopolysaccharide [PMID 35811015]; mercury dibromide [PMID 26272509]; methyl methanesulfonate [PMID 23649840]; nickel atom [PMID 25583101]; p-chloromercuribenzoic acid [PMID 26272509, 27188386]; panobinostat [PMID 26272509]; paracetamol [PMID 21420995, 33387578]; phenylmercury acetate [PMID 26272509, 27188386]; pioglitazone [PMID 20847119]; progesterone [PMID 17404688, 20660070, 20864642]; silicon dioxide [PMID 25895662]; sunitinib [PMID 31533062]; tert-butyl hydroperoxide [PMID 20847119]; thapsigargin [PMID 22378314]; trichostatin A [PMID 24935251, 26272509, 27188386]; triclosan [PMID 30510588]; troglitazone [PMID 20847119].
FJX1 is affected by tunicamycin [PMID 22378314, 29453283]; urethane [PMID 28818685]; valproic acid [PMID 23179753, 24383497, 25979313, 26272509, 27188386, 29154799]; zoledronic acid [PMID 24714768].